The Artificial Respiratory Chain in Polymer Compartments (ARC-PC) Family (TC 3.F.7)
============================================================

Transporter Classification Database family. Class 3: Primary Active Transporters; subclass 3.F: .

2.F.7. The Artificial Respiratory Chain in Polymer Compartments (ARC-PC) Family Cytochrome bo3 ubiquinol oxidase is a 4 subunit transmembrane protein, which oxidizes ubiquinone and reduces oxygen, while pumping protons (see TC# 3.D.4.5.1). Apart from its combination with F1Fo-ATPase to assemble a minimal ATP regeneration module, the utility of the proton pump can be extended to other applications in the context of synthetic cells such as transport, signaling, and control of enzymatic reactions. In parallel, polymers have been speculated to be phospholipid mimics with respect to their ability to self-assemble in compartments with increased stability. Marušič et al. 2020 optimized a fusion/electroformation approach to reconstitute bo3 oxidase in giant unilamellar vesicles made of PDMS-g-PEO and/or phosphatidylcholine (PC). This enabled optical access, while microfluidic trapping allowed for online analysis of individual vesicles. The tight polymer membranes and the inward oriented enzyme caused 1 pH unit difference in 30 min, with an initial rate of 0.35 pH·min-1 To understand the interplay in these composite systems, Marušič et al. 2020 studied the relevant mechanical and rheological membrane properties. The proton permeability of polymer/lipid hybrids decreased after protein insertion, while the latter also led to a 20% increase of the polymer diffusion coefficient in polymersomes. PDMS-g-PEO increased the activity lifetime and the resistance to free radicals. These advantageous properties may open diverse applications, ranging from cell-free biotechnology to biomedicine. The presented study serves as a comprehensive road map for studying the interactions between membrane proteins and synthetic membranes, which will be fundamental for the successful engineering of such hybrid systems.